S-adenosyl-L-methionine biosynthesis in Streptococcus pneumoniae (strain JJA)

Class: Amino-acid biosynthesis

Sub-pathway: S-adenosyl-L-methionine from L-methionine
Step 1 of 1: S-adenosylmethionine synthase, gene metK (SPJ_0699), UniProt C1CDB0, EC 2.5.1.6
  L-methionine + ATP + H2O = S-adenosyl-L-methionine + phosphate + diphosphate [RHEA:21080]
  Cofactors: Mg(2+), K(+)
  Location: Cytoplasm
  Evidence for the pathway: by sequence model
